MNXR205892: reaction in the MetaNetX namespace

Reaction: cholesterol ester (MNXM1564118) + 1-octadecanoyl-sn-glycero-3-phosphoethanolamine (MNXM722840) = cholesterol (MNXM726122) + 1,2-distearoylphosphatidylethanolamine (MNXM733922)
Not balanced or not checked.

The same reaction in each source database:
- VMH LCAT16e: cholesterol + phosphatidylethanolamine => cholesterol ester + 1-Stearoylglycerophosphoethanolamine
